PCDHGC3 protein (gene PCDHGC3, UniProt A5D7F4, BMDBP02816)

Organism: Bos taurus
Type: enzyme
General function: Involved in calcium ion binding

Associated metabolites:
Calcium